Pathway: geranylgeranyl diphosphate biosynthesis
Organism: Capsicum annuum (Capsicum pepper)

Class: Isoprenoid biosynthesis

Sub-pathway: geranylgeranyl diphosphate from farnesyl diphosphate and isopentenyl diphosphate
Step 1 of 1: Geranylgeranyl pyrophosphate synthase, chloroplastic, gene GGPS1, UniProt P80042, EC 2.5.1.-, 2.5.1.1, 2.5.1.29, 2.5.1.10
  isopentenyl diphosphate + dimethylallyl diphosphate = (2E)-geranyl diphosphate + diphosphate [RHEA:22408] PMID:1303794
  isopentenyl diphosphate + (2E)-geranyl diphosphate = (2E,6E)-farnesyl diphosphate + diphosphate [RHEA:19361] PMID:1303794
  isopentenyl diphosphate + (2E,6E)-farnesyl diphosphate = (2E,6E,10E)-geranylgeranyl diphosphate + diphosphate [RHEA:17653] PMID:1303794
  Cofactors: Mg(2+)
  Location: Plastid, chloroplast
  Evidence for the pathway: experimental (PMID:1303794)
